# Ulinastatin (JP19)
KEGG drug D05183
Also called: Miraclid (TN)

Efficacy
Trypsin inhibitor

Targets
PRSS
CTRB
ELANE

Pathways of the targets
Pancreatic secretion (hsa04972)
Protein digestion and absorption (hsa04974)

Classification
Anatomical Therapeutic Chemical (ATC) classification > B BLOOD AND BLOOD FORMING ORGANS > B02 ANTIHEMORRHAGICS > B02A ANTIFIBRINOLYTICS > B02AB Proteinase inhibitors > B02AB05 Ulinastatin
Therapeutic category of drugs in Japan > 3  Agents affecting metabolism > 39  Other agents affecting metabolism > 399  Miscellaneous > 3999  Others
Target-based classification of drugs > Peptidases and inhibitors > Serine peptidases > Chymotrypsin family > CTRB
Target-based classification of drugs > Peptidases and inhibitors > Serine peptidases > Chymotrypsin family > PRSS
Target-based classification of drugs > Peptidases and inhibitors > Serine peptidases > Chymotrypsin family > ELANE
Drugs listed in the Japanese Pharmacopoeia > Chemicals

Comment
Therapeutic category: 3999
ATC code: B02AB05
Product: D05183<JP>

Cross-references
CAS: 80449-31-6
PubChem: 17398250
NIKKAJI: J402.712D
